MNXR205481: reaction in the MetaNetX namespace

Reaction: FADH2 + Tridec-2-enoyl-CoA = tridecanoyl-CoA(4-) + FAD + 2 H(+)
Mass and charge balanced.
Compounds:
- FADH2 (MNXM1105762; chebi:58307), C27H33N9O15P2, charge -2, SMILES CC1=CC2=C(C=C1C)N(C[C@H](O)[C@H](O)[C@H](O)COP(=O)([O-])OP(=O)([O-])OC[C@H]1O[C@@H](N3C=NC4=C3N=CN=C4N)[C@H](O)[C@@H]1O)C1=C(N2)C(=O)NC(=O)N1
- Tridec-2-enoyl-CoA (MNXM1554198; hmdb:HMDB0301101), C34H58N7O17P3S, charge 0, SMILES CCCCCCCCCCC=CC(=O)SCCNC(=O)CCNC(=O)C(O)C(C)(C)COP(=O)(O)OP(=O)(O)OCC1OC(N2C=NC3=C(N)N=CN=C32)C(O)C1OP(=O)(O)O
- tridecanoyl-CoA(4-) (MNXM1106158; chebi:84061), C34H56N7O17P3S, charge -4, SMILES CCCCCCCCCCCCC(=O)SCCNC(=O)CCNC(=O)[C@H](O)C(C)(C)COP(=O)([O-])OP(=O)([O-])OC[C@H]1O[C@@H](N2C=NC3=C2N=CN=C3N)[C@H](O)[C@@H]1OP(=O)([O-])[O-]
- FAD (MNXM1364149; chebi:57692), C27H33N9O15P2, charge 0, SMILES CC1=CC2=C(C=C1C)N(C[C@H](O)[C@H](O)[C@H](O)COP(=O)(O)OP(=O)(O)OC[C@H]1O[C@@H](N3C=NC4=C3N=CN=C4N)[C@H](O)[C@@H]1O)C1=NC(=O)NC(=O)C1=N2
- H(+) (MNXM1; mnx:PROTON), H, charge 1, SMILES [H+]

The same reaction in each source database:
- VMH HMR_3186: Flavin adenine dinucleotide oxidized + Tridecanoyl-CoA => Flavin adenine dinucleotide reduced + (2E)-Tridecenoyl Coenzyme A
